(Gal)4(GalNAc)1(Glc)1(GlcNAc)2(LFuc)2(Cer)1 (cpd21560) in ModelSEED biochemistry

KEGG G00074

Formed in:
- GDP-L-fucose + (Gal)4(GalNAc)1(Glc)1(GlcNAc)2(LFuc)1(Cer)1 <=> GDP + (Gal)4(GalNAc)1(Glc)1(GlcNAc)2(LFuc)2(Cer)1 (rxn31495)
Consumed in:
- UDP-N-acetyl-D-galactosamine + (Gal)4(GalNAc)1(Glc)1(GlcNAc)2(LFuc)2(Cer)1 <=> UDP + Type IIIAb (rxn39644)